Increase, Mitochondrial dysfunction leads to Decrease of neuronal network function
Key event relationship 582, AOP-Wiki
Upstream event: Increase, Mitochondrial dysfunction
Downstream event: Decrease of neuronal network function

Part of:
- Nicotinic acetylcholine receptor activation contributes to abnormal role change within the worker bee caste leading to colony death failure 1 (AOP 78)